Candidate Homo sapiens genes, from OCR of the figure and alias matching: MAML1, HEY, CDH1

Caption: A model for the activation of Notch2 signaling in renal tubular epithelial cells under high glucose conditions and the possible actions of LE or LE/GC-KO in suppressing the Notch2 signaling cascade. Under high glucose conditions, multiple Notch signaling components including Delta-like 1, Jagged-1, cleaved Notch2 (NICD2), nicastrin (a component of the γ-secretase complex), and MAML-1 exhibit marked upregulation in renal tubular epithelial cells. In the nucleus, the activated Notch2 interacting with the transcription factor CSL and the co-activator MAML-1 results in the transcriptional activation of downstream target genes including HES/HEY family members, which are probably required for the modulation of renal tubular EMT and fibrogenesis. As shown in the study, licorice or de-glycyrrhizinated licorice may have different attenuation mechanisms for the activated Notch2 signaling pathway.
Paper: De-Glycyrrhizinated Licorice Extract Attenuates High Glucose-Stimulated Renal Tubular Epithelial–Mesenchymal Transition via Suppressing the Notch2 Signaling Pathway. Yung-Chien Hsu, et al. Cells. 2020 Jan;9(1):125. PMC7016866, Figure 8
Pathway figure: Model for the activation of Notch2 signaling in renal tubular epithelial cells under high glucose conditions and the possible actions of LE or LE/GC-KO in suppressing the Notch2 signaling cascade
